Type: protein
Organism: Homo sapiens

Targets:
- [this protein] up-regulates the activity of CEBPB by phosphorylation at Thr235. PMID 30808546
- [this protein] up-regulates CTNNB1 by phosphorylation at Ser675. PMID 22173096
- [this protein] up-regulates the activity of ESR1 by phosphorylation at Ser305. PMID 26554417
- [this protein] up-regulates ITGB5 by phosphorylation at Ser762, Ser759. PMID 20507994
- [this protein] up-regulates the activity of MZF1 by phosphorylation at Ser27. PMID 30622337
- [this protein] up-regulates the activity of PACSIN1 by phosphorylation at Ser346. PMID 22371566
- [this protein] up-regulates the activity of [this protein] by phosphorylation at Ser474. PMID 11668177
- [this protein] up-regulates [this protein] by phosphorylation at Ser474. PMID 20926745
- [this protein] up-regulates RAN by phosphorylation at Ser135. PMID 20805321
- [this protein] stabilizes SNAI2 by phosphorylation at Ser158, Ser254. PMID 29849120, PMID 30685413
- [this protein] up-regulates the activity of SYNJ1 by phosphorylation. PMID 22371566
- [this protein] down-regulates the activity of ARHGEF2 by phosphorylation. PMID 23125951
- [this protein] down-regulates the quantity of FH by phosphorylation at Ser46. PMID 30683654
- [this protein] down-regulates the activity of ITGB1BP1 by phosphorylation at Ser10. PMID 32005669
- [this protein] destabilizes NFE2L2 by phosphorylation at Thr369. PMID 35108418
- [this protein] destabilizes SMAD2 by phosphorylation at Ser465. PMID 23934187
- [this protein] down-regulates the activity of STMN1 by phosphorylation at Ser16. PMID 20805321
- [this protein] acts, with unknown effect, on PXN by phosphorylation at Ser272. PMID 20406887
- [this protein] acts, with unknown effect, on RAN by phosphorylation at Ser135. PMID 20805321

Regulator: PAK4
Identifier: O96013
Protein name: Serine/threonine-protein kinase PAK 4